Reaction: diphosphate (MNXM11) + AMP (MNXM728294) + L-Phenylalanyl-tRNA(Phe) (MNXM741195) = ATP (MNXM3) + L-phenylalanine (MNXM741664) + a tRNAPhe (MNXM90753)
Not balanced or not checked.
Compounds:
- diphosphate (MNXM11; chebi:33019), HO7P2, charge -3, SMILES [H]OP(=O)([O-])OP(=O)([O-])[O-]
- AMP (MNXM728294; chebi:456215), C10H12N5O7P, charge -2, SMILES NC1=NC=NC2=C1N=CN2[C@@H]1O[C@H](COP(=O)([O-])[O-])[C@@H](O)[C@H]1O
- L-Phenylalanyl-tRNA(Phe) (MNXM741195; biggM:phetrna), C19H21N6O4*, charge 0, SMILES [*]CC1OC(N2C=NC3=C2N=CN=C3N)C(OC(=O)C(N)CC2=CC=CC=C2)C1O
- ATP (MNXM3; chebi:30616), C10H12N5O13P3, charge -4, SMILES NC1=NC=NC2=C1N=CN2[C@@H]1O[C@H](COP(=O)([O-])OP(=O)([O-])OP(=O)([O-])[O-])[C@@H](O)[C@H]1O
- L-phenylalanine (MNXM741664; chebi:58095), C9H11NO2, charge 0, SMILES [NH3+][C@@H](CC1=CC=CC=C1)C(=O)[O-]
- a tRNAPhe (MNXM90753; metacycM:PHE-tRNAs), C28H34N11O21P3*, charge -3, SMILES [*]OP(=O)([O-])OC[C@H]1O[C@@H](N2C=CC(N)=NC2=O)[C@H](O)[C@@H]1OP(=O)([O-])OC[C@H]1O[C@@H](N2C=CC(N)=NC2=O)[C@H](O)[C@@H]1OP(=O)([O-])OC[C@H]1O[C@@H](N2C=NC3=C(N)N=CN=C32)[C@H](O)[C@@H]1O

The same reaction in each source database:
- BiGG: AMP C10H12N5O7P + Diphosphate + L-Phenylalanyl-tRNA(Phe) = ATP C10H12N5O13P3 + L-Phenylalanine + TRNA(Phe)
- BiGG: AMP C10H12N5O7P + L-Phenylalanyl-tRNA(Phe) + Diphosphate = ATP C10H12N5O13P3 + L-Phenylalanine + TRNA(Phe)
- BiGG: AMP C10H12N5O7P + H+ + L-Phenylalanyl-tRNA(Phe) + Diphosphate = ATP C10H12N5O13P3 + L-Phenylalanine + TRNA(Phe)

Names: Phenylalanine-tRNA ligase, chloroplast; Phenylalanyl-tRNA synthetase; Phenylalanyl tRNA synthetase; Phenylalanyl tRNA synthetase mitochondrial; phenylalanine--tRNA ligase
EC numbers: 6.1.1.20 (phenylalanine--tRNA ligase)
Source identifiers: BiGG PHETL_h, BiGG PHETRS, BiGG PHETRS_1, BiGG PHETRSm
MetaNetX MNXR145998
